Possible Homo sapiens genes, matched automatically to the figure's text: TAP1, TAP2, ABCB9

Caption: Proteome Model-Proteins are synthesized by ribosomes and subsequently fold into their mature conformation. The degradation of folded or unfolded proteins begins immediately after synthesis, following first order rate kinetics. Most of these cellular proteins are degraded by the ubiquitin-proteasome pathway into oligopeptides. A fraction of these peptides escape further hydrolysis into amino acids when they are transported into the ER. This process provides the MHC class I antigen presentation pathway with a sampling of peptides from all cellular proteins, including mature folded proteins and defective ones (the proteome).DRiPs Model- Ribosomes, or the hypothetical error-prone immunoribosomes, synthesizes a cohort of functional and defective proteins. The defective proteins (DRiPs) are ubiquitinated and rapidly degraded by the proteasome. By an unknown mechanism (possibly preferential uptake into the ER and/or exclusion of peptides derived from mature proteins) the DRiP-derived peptides may be preferentially loaded on MHC class I molecules. Consequently, newly synthesized defective proteins constitute the dominant source of presented peptides, either at early time points (e.g. post viral infection) and/or at all time points [].
Paper: MHC class I-presented peptides and the DRiP hypothesis. Kenneth L. Rock, et al. Trends Immunol. ;35(4):144-152. PMC3986829, F2
Pathway figure: MHC class I-presented peptides and the DRiP hypothesis
